Pathway figure: Enterovirus life cycle depends heavily on diverse host machinery
Paper: Role of protein Post-translational modifications in enterovirus infection. Xiaohui Zhao, et al. Front Microbiol. 2024;15(NA). PMC11002909, F1

Caption: The enterovirus life cycle depends heavily on diverse host machinery. Step 1. Entry: The three main steps by which EV71 virus particles enter the host cell are adhesion onto the host cell surface, binding of viral particles to cell receptors, and entry of viral particles into cells through endocytic pathways. Step 2. Uncoating and genome release: under the influence of the pH environment of the host cell, the virus sheds its shell and releases its genome. Step 3. Translation and cleavage of viral polyprotein: under the influence of various host proteins, translation of viral RNA is initiated and the resulting polyprotein is cleaved to obtain the structural and non-structural proteins. Step 4. Replication of viral genomes: viral genome replication requires the participation of a large number of host factors and viral proteins to complete the formation of replication organelles (ROs) and genome replication. Step 5. Assembly and release of viral particles: the assembly of viral particles also requires coordination between various viral and host proteins. After the assembly, the virus particles are released into the extracellular space in various ways to initiate the next round of infection
